Pathway: D-alanine biosynthesis
Organism: Staphylococcus aureus (strain MRSA252)

Class: Amino-acid biosynthesis

Sub-pathway: D-alanine from L-alanine
Step 1 of 1: Alanine racemase 1, gene alr1 (SAR2158), UniProt Q6GF03, EC 5.1.1.1
  L-alanine = D-alanine [RHEA:20249]
  Cofactors: pyridoxal 5'-phosphate
  Function: Catalyzes the interconversion of L-alanine and D-alanine. May also act on other amino acids.
  Evidence for the pathway: by sequence model
